MNXR206324: reaction in the MetaNetX namespace

Reaction: N-hexadecanoylethanolamine (MNXM107548) + phosphatidate(2-) (MNXM1564049) = 1-hexadecanoyl-sn-glycero-3-phosphoethanolamine (MNXM32511) + H2O (WATER)
Not balanced or not checked.
Compounds:
- N-hexadecanoylethanolamine (MNXM107548; chebi:71464), C18H37NO2, charge 0, SMILES CCCCCCCCCCCCCCCC(=O)NCCO
- phosphatidate(2-) (MNXM1564049; vmhM:pa_hs), C5H5O8P*2, charge -2, SMILES [*]C(=O)OCC(COP(=O)([O-])[O-])OC([*])=O
- 1-hexadecanoyl-sn-glycero-3-phosphoethanolamine (MNXM32511; chebi:73004), C21H44NO7P, charge 0, SMILES CCCCCCCCCCCCCCCC(=O)OC[C@@H](O)COP(=O)([O-])OCC[NH3+]
- H2O (WATER; mnx:WATER), H2O, charge 0, SMILES [H]O[H]

The same reaction in each source database:
- VMH PEPALM: Water + 1-Palmitoylglycerophosphoethanolamine => phosphatidate(2-) + Palmitoylethanolamide
